Pathway figure: Indoxyl Sulfate-Mediated Metabolic Alteration of Transcriptome Signatures in Monocytes of Patients with End-Stage Renal Disease (ESRD)
Paper: Indoxyl Sulfate-Mediated Metabolic Alteration of Transcriptome Signatures in Monocytes of Patients with End-Stage Renal Disease (ESRD). Hee Young Kim, et al. Toxins (Basel). 2020 Oct;12(10):621. PMC7601745
Text mining of the figure suggests these Homo sapiens genes: F5, FAM20C, VSIG4, WSB2, ITGAV, MCEMP1, C3, SOCS6, PGD, PTAFR, CCR1, GSR, G6PD, TRIM25, CXCL8, FGR, HSD3B7, POR, VASP, TNF, FBP1, ABHD5, ADAM17, NDST1, PSMB6, HBEGF, EGF, LPCAT1, GPC4, LPCAT3, XYLT1

Caption: GO analysis of protein-protein interaction (PPI) networks for commonly upregulated DEGs in ESRD patient-derived monocytes and ex vivo IS-stimulated monocytes. (A), STRING analysis (Ver. 11.0) showing the predicted protein–protein interaction (PPI) networks among 148 selected upregulated monocyte genes. The average node degree was 0.544 and the local clustering coefficient average was 0.191. The network nodes represent each protein, while edges represent pair-wise protein interactions, and line thickness indicates the strength of data support. Each node color represents a specific biomolecular pathway. Red circles indicated genes related to PPP. (B), ClueGO analysis of IS-related biological pathways in monocytes of ESRD patients. Functionally grouped network of enriched categories was visualized by Cytoscape Plugin using 148 upregulated DEGs in . Each node is a gene ontology (GO) biomolecular pathway and the edges show connectivity between nodes with regard to the functional linkage of biological processes. The node size represents the term enrichment significance. Color code represents the statistical significance, where darker colors indicate higher significance of the GO group. Blue rectangles indicate the pentose phosphate metabolism and AhR pathways, and red rectangles represent NADPH oxidase activity. (C), The node pie chart represents the molecular function of shared upregulated DEGs. Enrichment score (%) indicates the upregulated DEGs involved in enriched Go biological processes. * p < 0.05, **, p < 0.01 indicates the significant terms in the group.
